EC 1.97.1.15: 2-(all-trans-polyprenyl)phenol 6-hydroxylase (prephenate)

Reaction catalysed:
- a 2-(all-trans-polyprenyl)phenol + prephenate + A + H(+) = a 3-(all-trans-polyprenyl)benzene-1,2-diol + 3-phenylpyruvate + AH2 + CO2
- a 2-methoxy-6-(all-trans-polyprenyl)phenol + prephenate + A + H(+) = a 2-methoxy-6-(all-trans-polyprenyl)benzene-1,4-diol + 3-phenylpyruvate + AH2 + CO2
- a 5-methoxy-2-methyl-3-(all-trans-polyprenyl)benzene-1,4-diol + prephenate + A + H(+) = a 3-demethylubiquinol + 3-phenylpyruvate + AH2 + CO2
Comments:
- The enzyme, characterized from the bacterium Escherichia coli, catalyzes three hydroxylation reactions in the oxygen-independent pathway for ubiquinone (UQ) biosynthesis.
- The reaction involves an electron acceptor whose identity remains unknown as of 2024.
- The Escherichia coli enzyme is a heterodimer, with both subunits containing a [4Fe-4S] cluster that is essential for activity and may serve as part of an electron transfer chain from the substrate to the unidentified electron acceptor.
Class: Oxidoreductases (EC 1.-.-.-) > Other oxidoreductases (EC 1.97.-.-) > Other oxidoreductases (EC 1.97.1.-)
Rhea reactions: a 2-(all-trans-polyprenyl)phenol + prephenate + A + H(+) = a 3-(all-trans-polyprenyl)benzene-1,2-diol + 3-phenylpyruvate + AH2 + CO2 (RHEA:81671); a 2-methoxy-6-(all-trans-polyprenyl)phenol + prephenate + A + H(+) = a 2-methoxy-6-(all-trans-polyprenyl)benzene-1,4-diol + 3-phenylpyruvate + AH2 + CO2 (RHEA:81679); a 5-methoxy-2-methyl-3-(all-trans-polyprenyl)benzene-1,4-diol + prephenate + A + H(+) = a 3-demethylubiquinol + 3-phenylpyruvate + AH2 + CO2 (RHEA:81687)
Cofactors recorded on its proteins: [4Fe-4S] cluster (2)
Pathways recorded on its proteins:
- Cofactor biosynthesis; ubiquinone biosynthesis (2)

Swiss-Prot proteins (2 in 1 organisms):
- Escherichia coli (strain K12): ubiU (P45527), ubiV (P45475)
